Possible Homo sapiens genes, matched automatically to the figure's text: PHB2, SIL1, TJP1, IL1A, IL1B, NLRP3, STS, PYCARD, IL18

Caption: BaP aggravated OVA-induced epithelial tight junction disruption via ROS-driven NLRP3/caspase-1 signaling pathway in asthmatic mice. BaP, benzo[a]pyrene; OVA, ovalbumin; ROS, reactive oxygen species; NLRP3, NOD-like receptor protein 3; ASC, apoptosis-associated speck-like protein containing a CARD; IL, interleukin; ZO-1, zonula occludens-1
Paper: Benzo[a]pyrene aggravated ovalbumin-induced epithelial tight junction disruption via ROS driven-NLRP3/Caspase-1 signaling pathway in asthmatic mice. Yanqiu Xu, et al. Int J Mol Med. 2025 Sep;56(3). PMC12236750, F9
Pathway figure: BaP aggravated OVA-induced epithelial tight junction disruption via ROS-driven NLRP3/caspase-1 signaling pathway in asthmatic mice
